Organism: Homo sapiens
Source: CORUM
Cell line: human embryonic kidney 293T cells
Purification: anti tag coimmunoprecipitation
Reference: PMID 18799622

Subunits (2):
- VPS16 (VPS16 core subunit of CORVET and HOPS complexes): Vacuolar protein sorting-associated protein 16 homolog
- HOOK2 (hook microtubule tethering protein 2): Protein Hook homolog 2

Complex: Hook2-Vps16 complex
FTS and Hook proteins associate with class B and class C components of the HOPS complex.
Functions: endosomal transport
